Drug: Tymazoline (BAN)
KEGG drug D07373
Also called: Thymazen (TN)

[Properties]
* Formula: C14H20N2O
* Exact mass: 232.1576
* Mol weight: 232.32

[Efficacy]
* Vasoconstrictor, Sympathomimetic

[Classification]
* Anatomical Therapeutic Chemical (ATC) classification > R RESPIRATORY SYSTEM > R01 NASAL PREPARATIONS > R01A DECONGESTANTS AND OTHER NASAL PREPARATIONS FOR TOPICAL USE > R01AA Sympathomimetics, plain > R01AA13 Tymazoline

[Comment]
* ATC code: R01AA13
* Chemical structure group: DG01034

[Cross-references]
* CAS: 24243-97-8
* PubChem: 51091709
* LigandBox: D07373
* NIKKAJI: J16.393G
